Reaction: a (3R)-3-hydroxy-6-methylheptanoyl-[acp] (MNXM1133872) + NADP(+) (MNXM5) = a 6-methyl-3-oxoheptanoyl-[acp] (MNXM1133917) + H(+) (MNXM1) + NADPH (MNXM738702)
Mass and charge balanced.
Compounds:
- a (3R)-3-hydroxy-6-methylheptanoyl-[acp] (MNXM1133872; metacycM:3-Hydroxy-6-Methylheptanoyl-ACPs), C22H39N3O10PS*2, charge -1, SMILES [*]N[C@@H](COP(=O)([O-])OCC(C)(C)[C@@H](O)C(=O)NCCC(=O)NCCSC(=O)C[C@H](O)CCC(C)C)C([*])=O
- NADP(+) (MNXM5; chebi:58349), C21H25N7O17P3, charge -3, SMILES NC(=O)C1=CC=C[N+]([C@@H]2O[C@H](COP(=O)([O-])OP(=O)([O-])OC[C@H]3O[C@@H](N4C=NC5=C4N=CN=C5N)[C@H](OP(=O)([O-])[O-])[C@@H]3O)[C@@H](O)[C@H]2O)=C1
- a 6-methyl-3-oxoheptanoyl-[acp] (MNXM1133917; metacycM:6-Methyl-3-Oxoheptanoyl-ACP), C22H37N3O10PS*2, charge -1, SMILES [*]N[C@@H](COP(=O)([O-])OCC(C)(C)[C@@H](O)C(=O)NCCC(=O)NCCSC(=O)CC(=O)CCC(C)C)C([*])=O
- H(+) (MNXM1; mnx:PROTON), H, charge 1, SMILES [H+]
- NADPH (MNXM738702; chebi:57783), C21H26N7O17P3, charge -4, SMILES NC(=O)C1=CN([C@@H]2O[C@H](COP(=O)([O-])OP(=O)([O-])OC[C@H]3O[C@@H](N4C=NC5=C4N=CN=C5N)[C@H](OP(=O)([O-])[O-])[C@@H]3O)[C@@H](O)[C@H]2O)C=CC1

The same reaction in each source database:
- MetaCyc: a (3R)-3-hydroxy-6-methylheptanoyl-[acp] + NADP+ <= a 6-methyl-3-oxoheptanoyl-[acp] + NADPH + H+

Names: 3-oxoacyl-[acyl-carrier-protein] reductase
EC numbers: 1.1.1.100 (3-oxoacyl-[acyl-carrier-protein] reductase)
Source identifiers: MetaCyc RXN-21681
MetaNetX MNXR193327
